perchlorate reduction

Organisms with evidence: Dechloromonas agitata, Stutzerimonas chloritidismutans
Source: MetaCyc
The source copy stores no step order; order and directions below are inferred from shared metabolites.

Steps:
1. perchlorate + 2 reduced unknown electron carrier => chlorite + 2 H2O + 2 oxidized unknown electron carrier (EC 1.97.1.-; RXN-11498)
   enzyme: perchlorate reductase [Dechloromonas agitata], encoded by pcrA (Q84AD6) + pcrB (Q4G1W2) + pcrC (Q4G1W1); cofactors: bis(guanylyl molybdopterin) cofactor
2. chlorite <=> oxygen + chloride (EC 1.13.11.49; 1.13.11.49-RXN)
   enzyme: chlorite O2-lyase [Pseudomonas chloritidismutans], encoded by cld (B1AAM3); cofactors: heme b; inhibited by hydrogen cyanide, azide
   enzyme: chlorite O2-lyase [Dechloromonas agitata], encoded by cld (Q8KP26)

Genes (4): pcrA, pcrB, pcrC, cld

Identifier: PWY-6530
Pathway class: Anaerobic Respiration
Expected taxonomic range: Bacteria
Key reactions: perchlorate reductase
